Pathway figure: Molecular Threat of Splicing Factor Mutations to Myeloid Malignancies and Potential Therapeutic Modulations
Paper: Molecular Threat of Splicing Factor Mutations to Myeloid Malignancies and Potential Therapeutic Modulations. Fangliang Zhang, et al. Biomedicines. 2022 Aug;10(8):1972. PMC9405558, F1
Automatic matches of the figure's words to Homo sapiens gene names (unchecked): FUT1, DDR1, DDR2, WEE1, ATR, ANTXR1, MMAB, SERPINA2, CHEK1

Caption: Approaches to targeting splicing factor mutations in splicing factor-mutant myelodysplastic syndromes/acute myeloid leukemia. Cells harboring splicing factor mutations have increased R loops and dysregulation of innate immune and inflammatory pathways. The elevated R-loop formation results in activation of the ATR signaling pathway and DNA-damage response. Leukemic cells harboring splicing factor mutations preferentially respond to ATR/CHK1/WEE1 inhibition and immune targeting agents (Inflammasome, Cytokines). In addition, cells with splicing factor mutations are more sensitive to splicing modulators that selectively inhibit SF3B1, RBM39, and arginine methyltransferase (PRMT) activity.
